# gck-3

Organism: Caenorhabditis elegans
Source: iPTMnet
Note: the organism is that of the substrates

Substrates (phosphorylation sites) (2):
- gck-3 (Germinal center kinase 3): S190 (UniProt); S405 (UniProt); T13 (UniProt); T32 (UniProt); PMID 20595048
- clh-3 (Chloride channel protein;Chloride channel protein clh-3): S742 (UniProt); S747 (UniProt); PMID 19088383
